TCA cycle I (prokaryotic) in an organism that the file does not name
Subsystem of OptFlux repository model iJK849, a genome-scale metabolic model of an organism that the file does not name. It holds 10 reactions.

reaction | equation | compartment | EC | gene rule | PMID
IDH2: isocritrate dehydrogenase (NAD) | isocit + NAD+ → CO2 + NADH + oxoglut + H+ | mitochondrion | - | - | -
OGD1 | oxoglut + NAD+ + CoA → Succinyl-CoA + CO2 + NADH + H+ | mitochondrion | - | - | -
DHS: dihydrolipoamide succinyltransferase | CoA + sdilipoE ⇌ Succinyl-CoA + dilipoE | mitochondrion | - | - | -
DLDH: dihydrolipoyl dehydrogenase | dilipoE + NAD+ ⇌ NADH + lipoE | mitochondrion | - | - | -
OGD: 2-oxoglutarate dehydrogenase E1 component (alpha-ketoglutarate dehydrogenase) | oxoglut + lipoE → sdilipoE + CO2 + H+ | mitochondrion | - | - | -
SCS: succinyl-coA synthetase (GDP-forming) | GDP C10H12N5O11P2 + Phosphate + Succinyl-CoA ⇌ GTP C10H12N5O14P3 + suc + CoA | mitochondrion | - | - | -
STK: succinyl-coa synthetase (ADP-forming) | ADP C10H12N5O10P2 + Phosphate + Succinyl-CoA ⇌ ATP C10H12N5O13P3 + suc + CoA | mitochondrion | - | - | -
OGDT: 2-oxoglutarate dehydrogenase E1 component (alpha-ketoglutarate dehydrogenase) | oxoglut + thpp → cthpp + CO2 | mitochondrion | - | - | -
IDH: isocritrate dehydrogenase (NADP) | isocit + NADP+ → CO2 + NADPH + oxoglut + H+ | mitochondrion | - | - | -
FUM_M: fumarase | fum + H2O ⇌ mal | mitochondrion | - | - | -